MGRN1 (mahogunin, ring finger 1)
Signalling relations curated in SPIKE. Organism: Homo sapiens.

Interacts with: UBE2D4 (Y2H) [PMID 19549727]; UBE2D1 (Y2H) [PMID 19549727]; UBE2D2 (Y2H) [PMID 19549727]; UBE2D3 (Y2H) [PMID 19549727]; UBE2E1 (Y2H) [PMID 19549727]; UBE2I (Y2H) [PMID 19549727]; UBE2T (Y2H) [PMID 19549727]